Curated chemical-gene interactions, Comparative Toxicogenomics Database
Organism: Homo sapiens

Interactions in context:
- [CYP2C9 protein results in increased metabolism of and results in increased activity of 4,5-dihydropyrazole-1,5-dicarboxylic acid 1-((4-chlorophenyl)-amide) 5-(2-oxo-2H-(1,3')bipyridinyl-6'-yl)-amide] which results in increased chemical synthesis of the compound (PMID 19697924)
- [CYP3A4 protein results in increased oxidation of and results in increased activity of 4,5-dihydropyrazole-1,5-dicarboxylic acid 1-((4-chlorophenyl)-amide) 5-(2-oxo-2H-(1,3')bipyridinyl-6'-yl)-amide] which results in increased chemical synthesis of the compound (PMID 19697924)

Compound: chlorophenyl isocyanate (MeSH C452229)
